Organism: Homo sapiens

Complexes listed under this subunit:
- [this subunit] x2 [PDB; PDB:7t78, PDB:7t79]

Subunit: GCK